Parp11 (MGI:MGI:2141505)
GO-CAM causal activity model. Organism: Mus musculus.

Annotated activities:
- Parp11 has NAD+ poly-ADP-ribosyltransferase activity [sequence orthology: GO_REF:0000008]
- Parp11 acts causally upstream of or within nuclear envelope organization (occurs in sperm) [mutant phenotype: PMID 25673562]
Other statements:
- Parp11 (located in nuclear envelope) [sequence orthology: GO_REF:0000008]
- Parp11 (part of nuclear pore) [sequence orthology: GO_REF:0000008]